glandicoline B (cpd35466) in ModelSEED biochemistry

formula C22H21N5O4, charge 0, mass 419.439; SMILES C=CC(C)(C)C12CC(=O)C(=O)N3/C(=C/c4c[nH]cn4)C(=O)NC31N(O)c1ccccc12; InChIKey ANGCTOREXXGQNW-CXUHLZMHSA-N

MetaCyc CPD-17390

Formed in:
- O2 + Reduced flavin + roquefortine L <=> H2O + H+ + Flavin + glandicoline B (rxn44088)
- O2 + Reduced flavin + glandicoline A <=> H2O + H+ + Flavin + glandicoline B (rxn46424)
Consumed in:
- S-Adenosyl-L-methionine + glandicoline B <=> S-Adenosyl-homocysteine + H+ + meleagrin (rxn47693)